vancomycin aglycone glucosyltransferase
EC 2.4.1.310
Class: Transferases > Glycosyltransferases > Hexosyltransferases
Systematic name: UDP-alpha-D-glucose:vancomycin aglycone 48-O-beta-glucosyltransferase
Also called: GtfB (ambiguous)

[Reaction]
  UDP-alpha-D-glucose + vancomycin aglycone = UDP + devancosaminyl-vancomycin

[Reactions in KEGG]
  UDP-glucose + Vancomycin aglycone <=> UDP + Desvancosaminyl-vancomycin (R10594)

[Substrates]
  UDP-alpha-D-glucose; vancomycin aglycone

[Products]
  UDP; devancosaminyl-vancomycin

[Pathways]
  Biosynthesis of vancomycin group antibiotics (map01055)

[Comment]
  The enzyme from the bacterium Amycolatopsis orientalis is involved in the biosynthesis of the glycopeptide antibiotic chloroeremomycin.

[Orthologs]
  vancomycin aglycone glucosyltransferase (gtfB, gtfE, K16444)

[History]
  EC 2.4.1.310 created 2013

[References]
  Losey HC et al. Tandem action of glycosyltransferases in the maturation of vancomycin and teicoplanin aglycones: novel glycopeptides. Biochemistry 40:4745-55 (2001) PMID:11294642
  Mulichak AM et al. Structure of the UDP-glucosyltransferase GtfB that modifies the heptapeptide aglycone in the biosynthesis of vancomycin group antibiotics. Structure 9:547-57 (2001) PMID:11470430
